Compound: (R)-Axinyssene
KEGG compound C22615
Also called: (+)-Axinyssene; (4R)-4-[(5E)-6,10-Dimethylundeca-1,5,9-trien-2-yl]-1-methylcyclohexene

## Reactions
- Geranylgeranyl diphosphate <=> (R)-Axinyssene + Diphosphate (R13102, EC 4.2.3.209)
